bhmt (ZFIN:ZDB-GENE-030131-947)
Organism: Danio rerio
Type: Gene Ontology causal activity model

Annotated activities:
- bhmt acts causally upstream of or within type B pancreatic cell development [mutant phenotype: PMID 21952238]
- bhmt acts causally upstream of or within digestive system development [mutant phenotype: PMID 21952238]